Retinene 2 (cpd03514) in ModelSEED biochemistry

formula C20H26O, charge 0, mass 282.0; SMILES CC1=C(/C=C/C(C)=C/C=C/C(C)=C/C=O)C(C)(C)CC=C1; InChIKey QHNVWXUULMZJKD-OVSJKPMPSA-N

Synonyms: (2E,4E,6E,8E)-3,7-dimethyl-9-(2,6,6-trimethylcyclohexa-1,3-dien-1-yl)nona-2,4,6,8-tetraenal; (all-E)-3,7-Dimethyl-9-(2,6,6-trimethyl-1,3-cyclohexadien-1-yl)- 2,4,6,8-nonatetraenal; (all-E)-3,7-Dimethyl-9-(2,6,6-trimethyl-1,3-cyclohexadien-1-yl)-2,4,6,8-nonatetraenal; 3,4-Didehydroretinal; 3-Dehydroretinal; 3-Dehydroretinaldehyde; Dehydroretinal; Dehydroretinaldehyd

KEGG C05918; ChEBI 28537

Formed in:
- Retinal => 2 H+ + Retinene 2 (rxn01535)
- NAD + all-trans-3,4-didehydroretinol <=> NADH + H+ + Retinene 2 (rxn53994)
Consumed in:
- Retinene 2 <=> 11-cis-Dehydroretinal (rxn03416)
- Retinene 2 <=> Porphyropsin (rxn03417)